Organism: Bos taurus
Type: enzyme
General function: Involved in iron ion binding

Associated metabolites:
trans-Aconitic acid

Protein: P4HA1 protein (gene P4HA1, UniProt A6QL77, BMDBP01807)